MNXR97306: Omega-6 desaturase (18:1(9Z)/16:2(7Z,10Z)) (DGDG)

Reaction: Digalactosyldiacylglycerol (1-(9Z)-octadecenoyl,2-(7Z,10Z)-hexadecadienoyl, 18:1(9Z)/16:2(7Z,10Z)) (MNXM146145) + a reduced ferredoxin [iron-sulfur] cluster (MNXM169) + 4 NADP(+) (MNXM5) + 2 H2O (WATER) = Digalactosyldiacylglycerol (1-(9Z)-octadecenoyl,2-(7Z)-hexadecenoyl, 18:1(9Z)/16:1(7Z)) (MNXM146271) + an oxidized ferredoxin [iron-sulfur] cluster (MNXM178) + O2 (MNXM735438) + 4 NADPH (MNXM738702)
Not balanced or not checked.

The same reaction in each source database:
- BiGG DGDGW6DS1819Z1627Z10Z (Omega-6 desaturase (18:1(9Z)/16:2(7Z,10Z)) (DGDG)): Digalactosyldiacylglycerol (1-(9Z)-octadecenoyl,2-(7Z,10Z)-hexadecadienoyl, 18:1(9Z)/16:2(7Z,10Z)) + Reduced ferredoxin + 2 H2O H2O + 4 Nicotinamide adenine dinucleotide phosphate = Digalactosyldiacylglycerol (1-(9Z)-octadecenoyl,2-(7Z)-hexadecenoyl, 18:1(9Z)/16:1(7Z)) + Oxidized ferredoxin + 4 Nicotinamide adenine dinucleotide phosphate - reduced + O2 O2
- ModelSEED rxn34924 (omega-6 desaturase (18:1(9Z)/16:2(7Z,10Z)) (DGDG); R_DGDGW6DS1819Z1627Z10Z): 4 NADPH + O2 + Oxidizedferredoxin + Digalactosyldiacylglycerol (1-(9Z)-octadecenoyl,2-(7Z)-hexadecenoyl, 18:1(9Z)/16:1(7Z)) = 2 H2O + 4 NADP + Reducedferredoxin + Digalactosyldiacylglycerol (1-(9Z)-octadecenoyl,2-(7Z,10Z)-hexadecadienoyl, 18:1(9Z)/16:2(7Z,10Z))
